MNXR176021: RXN-11399.c

Reaction: L-alanine (MNXM1105732) + L-proline (MNXM114) + lysergic acid (MNXM738780) + L-phenylalanine (MNXM741664) = ergotamine (MNXM731772) + 3 H2O (WATER)
Not balanced or not checked.
Compounds:
- L-alanine (MNXM1105732; chebi:57972), C3H7NO2, charge 0, SMILES C[C@H]([NH3+])C(=O)[O-]
- L-proline (MNXM114; chebi:60039), C5H9NO2, charge 0, SMILES O=C([O-])[C@@H]1CCC[NH2+]1
- lysergic acid (MNXM738780; chebi:6604), C16H16N2O2, charge 0, SMILES CN1C[C@H](C(=O)O)C=C2C3=CC=CC4=C3C(=CN4)C[C@H]21
- L-phenylalanine (MNXM741664; chebi:58095), C9H11NO2, charge 0, SMILES [NH3+][C@@H](CC1=CC=CC=C1)C(=O)[O-]
- ergotamine (MNXM731772; chebi:64318), C33H35N5O5, charge 0, SMILES CN1C[C@H](C(=O)N[C@]2(C)O[C@@]3(O)[C@@H]4CCCN4C(=O)[C@H](CC4=CC=CC=C4)N3C2=O)C=C2C3=C4C(=CNC4=CC=C3)C[C@H]21
- H2O (WATER; mnx:WATER), H2O, charge 0, SMILES [H]O[H]

The same reaction in each source database:
- ModelSEED rxn21781 (RXN-11399.c): L-Alanine + L-Phenylalanine + L-Proline + Lysergic acid = 3 H2O + H+ + Ergotamine
